Caption: Figure 8. . Structures of tankyrases inhibitors binding to both the nicotinamide pocket and the induced pocket. .
Paper: Small-molecule inhibitors of Wnt signaling pathway: towards novel anticancer therapeutics. Shilong Zheng, et al. Future Med Chem. 2015 Dec;7(18):2485-2505. PMC5810846, F8
Pathway figure: Small-molecule inhibitors of Wnt signaling pathway: towards novel anticancer therapeutics
